Candidate Homo sapiens genes, from OCR of the figure and alias matching: AKT2, AKT3, NOS3, GRK2, AKT1, EDN1

Caption: Nitric oxide (NO) signaling in normal and injured livers. NO synthesis is triggered via a pathway involving phosphatidylinositol-3-OH kinase (PI-3-K) and the serine-threonine kinase, Akt. Akt phosphorylation, stimulated by factors such as shear stress and growth factors, leads to endothelial NO synthase (eNOS) phosphorylation and NO production. G protein receptor kinase 2 (GRK2) interacts with, and influences Akt phosphorylation, and thus regulates endothelial NO synthase (eNOS) phosphorylation and activity. In the injured liver, GRK2 expression is upregulated and dampens Akt signaling, in turn reducing eNOS phosphorylation and NO production. eNOS is subject to other post-translational effects in the injured liver. Reproduced from Nature Medicine 11(9):952–8; Figure 6.
Paper: The Molecular Basis of Portal Hypertension. DON C. ROCKEY. Trans Am Clin Climatol Assoc. 2017;128:330-345. PMC5525430, F1
Pathway figure: Nitric oxide (NO) signaling in normal and injured livers
